Pentose phosphate pathway in Methanosarcina acetivorans C2A
Subsystem of OptFlux repository model iVS941, a genome-scale metabolic model of Methanosarcina acetivorans C2A. It holds 5 reactions and 1 gene.
The model file names no subsystems; reactions are grouped by the subsystem or pathway that their identifiers have in BiGG, VMH, KEGG or MetaCyc, so a group may be only a fragment of its pathway.

- alpha D Ribose 5 phosphate ⇌ D Ribulose 5 phosphate in the cytosol. ribose 5 phosphate isomerase (EC 5.3.1.6), encoded by rpiA.
- D Ribulose 5 phosphate ⇌ D Xylulose 5 phosphate in the cytosol. ribulose 5 phosphate 3 epimerase (EC 5.1.3.1), no gene assigned.
- alpha D Ribose 5 phosphate + D Xylulose 5 phosphate ⇌ Glyceraldehyde 3 phosphate + Sedoheptulose 7 phosphate in the cytosol. transketolase (EC 2.2.1.1), no gene assigned.
- Glyceraldehyde 3 phosphate + Sedoheptulose 7 phosphate ⇌ D Erythrose 4 phosphate + D Fructose 6 phosphate in the cytosol. transaldolase (EC 2.2.1.2), no gene assigned.
- D Erythrose 4 phosphate + D Xylulose 5 phosphate ⇌ D Fructose 6 phosphate + Glyceraldehyde 3 phosphate in the cytosol. transketolase (EC 2.2.1.1), no gene assigned.